A tailoring enzyme of natural product biosynthesis.

Auxiliary enzymes: GelB1 (Stand-alone ribosomal recognition element); GelC (Macrolactam synthetase)
Enzyme identifier was found by manual search for precursor peptide in genome of Brevibacillus gelatini strain DSM 100115

Reaction 1: hydrolysis. N-terminal cleavage of gelatinamin leader peptide, resulting in immature intermediate core peptide.
  CSCC[C@H](NC(=O)[C@H](Cc1ccccc1)NC(=O)[C@@H](NC(=O)CNC(=O)[C@H](Cc1ccc(O)cc1)NC(=O)[C@H](CCC(=O)O)NC(=O)[C@H](CCCCN)NC(=O)[C@@H](NC(=O)[C@@H](NC(=O)CNC(=O)[C@H](C)NC(=O)[C@H](CCCCN)NC(=O)[C@H](CC(C)C)NC(=O)[C@H](CCC(N)=O)NC(=O)[C@@H](N)CCSC)C(C)C)C(C)C)[C@@H](C)O)C(=O)N[C@@H](CC(N)=O)C(=O)N[C@H](C(=O)N[C@H](C(=O)N[C@@H](CC(C)C)C(=O)N[C@@H](C)C(=O)N[C@@H](CCCCN)C(=O)N[C@@H](CCCCN)C(=O)N[C@@H](CO)C(=O)N[C@@H](CCCCN)C(=O)N1CCC[C@H]1C(=O)NCC(=O)N[C@@H](CC(=O)O)C(=O)NCC(=O)N[C@@H](CCCCN)C(=O)N[C@@H](Cc1c[nH]cn1)C(=O)NCC(=O)N[C@@H](CCCNC(=N)N)C(=O)NCC(=O)N[C@H](C(=O)N[C@@H](CCCCN)C(=O)N[C@@H](CCCCN)C(=O)NCC(=O)O)C(C)C)[C@@H](C)O)C(C)C => CC(C)[C@H](NC(=O)CNC(=O)[C@H](CCCNC(=N)N)NC(=O)CNC(=O)[C@H](Cc1c[nH]cn1)NC(=O)[C@H](CCCCN)NC(=O)CNC(=O)[C@H](CC(=O)O)NC(=O)CNC(=O)[C@@H]1CCCN1C(=O)[C@H](CCCCN)NC(=O)[C@H](CO)NC(=O)[C@H](CCCCN)NC(=O)[C@H](CCCCN)NC(=O)[C@H](C)N)C(=O)N[C@@H](CCCCN)C(=O)N[C@@H](CCCCN)C(=O)NCC(=O)O (Precursor cleavage of the GelA precursor peptide, resulting in the intermediate core peptide before macrolactam formation.) [intermediate]
  reaction SMARTS: [#7:1](-[#6](=[#8])-[#6@](-[#6]-[#6](-[#6])-[#6])/[#7]-[#6](=[#8])-[#6@](-[#6@](-[#8])\[#6])\[#7]-[#6](=[#8])-[#6@](-[#6](-[#6])-[#6])/[#7]-[#6](=[#8])-[#6@](-[#6]-[#6](=[#8])-[#7])\[#7]-[#6](=[#8])-[#6@@](-[#7]-[#6](/[#6@@](-[#7]-[#6](/[#6@](-[#6@](-[#8])\[#6])-[#7]-[#6](-[#6]-[#7]-[#6](/[#6@@](-[#7]-[#6](\[#6@@](-[#7]-[#6](/[#6@@](-[#7]-[#6](\[#6@](-[#6](-[#6])-[#6])-[#7]-[#6](/[#6@](-[#6](-[#6])-[#6])-[#7]-[#6](-[#6]-[#7]-[#6](-[#6@@](-[#7]-[#6](\[#6@@](-[#7]-[#6](/[#6@@](-[#7]-[#6](/[#6@@](-[#7]-[#6](-[#6@](-[#6]-[#6]-[#16]-[#6])/[#7])=[#8])-[#6]-[#6]-[#6](=[#8])-[#7])=[#8])-[#6]-[#6](-[#6])-[#6])=[#8])-[#6]-[#6]-[#6]-[#6]-[#7])=[#8])/[#6])=[#8])=[#8])=[#8])=[#8])-[#6]-[#6]-[#6]-[#6]-[#7])=[#8])-[#6]-[#6]-[#6](-[#8])=[#8])=[#8])-[#6]-[#6]1:[#6]:[#6]:[#6](-[#8]):[#6]:[#6]:1)=[#8])=[#8])=[#8])-[#6]-[#6]1:[#6]:[#6]:[#6]:[#6]:[#6]:1)=[#8])/[#6]-[#6]-[#16]-[#6])-[#6@:2](-[#6:4](-[#7:6]/[#6@:7](-[#6:13](-[#7:15]\[#6@:16](-[#6:22](-[#7:24]/[#6@:25](-[#6:28](-[#7:30]\[#6@:31](-[#6:37](-[#7:39]1-[#6@:43](\[#6:44](-[#7:46]-[#6:47]-[#6:48](-[#7:50]/[#6@:51](-[#6:56](-[#7:58]-[#6:59]-[#6:60](-[#7:62]\[#6@:63](-[#6:69](-[#7:71]/[#6@:72](-[#6:79](-[#7:81]-[#6:82]-[#6:83](-[#7:85]/[#6@:86](-[#6:94](-[#7:96]-[#6:97]-[#6:98](-[#7:100]/[#6@@:101](-[#6:127](-[#6:129])-[#6:128])-[#6:102](-[#7:104]\[#6@:105](-[#6:111](-[#7:113]/[#6@:114](-[#6:120](-[#7:122]-[#6:123]-[#6:124](-[#8:126])=[#8:125])=[#8:121])-[#6:115]-[#6:116]-[#6:117]-[#6:118]-[#7:119])=[#8:112])-[#6:106]-[#6:107]-[#6:108]-[#6:109]-[#7:110])=[#8:103])=[#8:99])=[#8:95])-[#6:87]-[#6:88]-[#6:89]-[#7:90]-[#6:91](-[#7:93])=[#7:92])=[#8:84])=[#8:80])-[#6:73]-[#6:74]2:[#7:78]:[#6:77]:[#7:76]:[#6:75]:2)=[#8:70])-[#6:64]-[#6:65]-[#6:66]-[#6:67]-[#7:68])=[#8:61])=[#8:57])-[#6:52]-[#6:53](-[#8:55])=[#8:54])=[#8:49])=[#8:45])-[#6:42]-[#6:41]-[#6:40]-1)=[#8:38])-[#6:32]-[#6:33]-[#6:34]-[#6:35]-[#7:36])=[#8:29])-[#6:26]-[#8:27])=[#8:23])-[#6:17]-[#6:18]-[#6:19]-[#6:20]-[#7:21])=[#8:14])-[#6:8]-[#6:9]-[#6:10]-[#6:11]-[#7:12])=[#8:5])\[#6:3]>>[#7:1]-[#6@:2](-[#6:4](-[#7:6]/[#6@:7](-[#6:13](-[#7:15]\[#6@:16](-[#6:22](-[#7:24]/[#6@:25](-[#6:28](-[#7:30]\[#6@:31](-[#6:37](-[#7:39]1-[#6@:43](\[#6:44](-[#7:46]-[#6:47]-[#6:48](-[#7:50]/[#6@:51](-[#6:56](-[#7:58]-[#6:59]-[#6:60](-[#7:62]\[#6@:63](-[#6:69](-[#7:71]/[#6@:72](-[#6:79](-[#7:81]-[#6:82]-[#6:83](-[#7:85]/[#6@:86](-[#6:94](-[#7:96]-[#6:97]-[#6:98](-[#7:100]/[#6@@:101](-[#6:127](-[#6:129])-[#6:128])-[#6:102](-[#7:104]\[#6@:105](-[#6:111](-[#7:113]/[#6@:114](-[#6:120](-[#7:122]-[#6:123]-[#6:124](-[#8:126])=[#8:125])=[#8:121])-[#6:115]-[#6:116]-[#6:117]-[#6:118]-[#7:119])=[#8:112])-[#6:106]-[#6:107]-[#6:108]-[#6:109]-[#7:110])=[#8:103])=[#8:99])=[#8:95])-[#6:87]-[#6:88]-[#6:89]-[#7:90]-[#6:91](-[#7:93])=[#7:92])=[#8:84])=[#8:80])-[#6:73]-[#6:74]2:[#7:78]:[#6:77]:[#7:76]:[#6:75]:2)=[#8:70])-[#6:64]-[#6:65]-[#6:66]-[#6:67]-[#7:68])=[#8:61])=[#8:57])-[#6:52]-[#6:53](-[#8:55])=[#8:54])=[#8:49])=[#8:45])-[#6:42]-[#6:41]-[#6:40]-1)=[#8:38])-[#6:32]-[#6:33]-[#6:34]-[#6:35]-[#7:36])=[#8:29])-[#6:26]-[#8:27])=[#8:23])-[#6:17]-[#6:18]-[#6:19]-[#6:20]-[#7:21])=[#8:14])-[#6:8]-[#6:9]-[#6:10]-[#6:11]-[#7:12])=[#8:5])\[#6:3]
  evidence: Heterologous expression, Knock-out studies; doi:10.64898/2025.12.02.691826

References: doi:10.1002/anie.202425134, doi:10.64898/2025.12.02.691826

The enzyme is GelB2, Peptidase (MITE MITE0000230; uniprot UPI000F088A46).